Organisms with evidence: Cupriavidus sp. PS12, Pseudomonas sp. P51
Source: MetaCyc
The source copy stores no step order; order and directions below are inferred from shared metabolites.

Reactions in order:
1. 1,2-dichlorobenzene + oxygen + NADH + H+ => (1R,2S)-3,4-dichlorocyclohexa-3,5-diene-1,2-diol + NAD+ (EC 1.14.12.26)
   enzyme: 1,2-dichlorobenzene dioxygenase [Cupriavidus sp. PS12], encoded by tecA2 (O24677) + tecA1 (O24676) + tecA3 (O24678) + tecA4 (O24679)
   enzyme: 1,2-dichlorobenzene dioxygenase [Pseudomonas sp. P51], encoded by tcbAb (Q52384) + tcbAa (Q52383) + tcbAc (Q52385) + tcbAd (Q52386)
2. (1R,2S)-3,4-dichlorocyclohexa-3,5-diene-1,2-diol + NAD+ => 4,5-dichlorobenzene-1,2-diol + NADH + H+ (EC 1.3.1.119)
   enzyme: 1,2-dichlorobenzene dihydrodiol dehydrogenase [Pseudomonas sp. P51], encoded by tcbB (Q52387)
   enzyme: 1,2-dichlorobenzene dihydrodiol dehydrogenase [Cupriavidus sp. PS12], encoded by tecB (O69264)

Genes (10): tecA2, tecA1, tecA3, tecA4, tcbAb, tcbAa, tcbAc, tcbAd, tcbB, tecB

Pathway name: 1,2-dichlorobenzene degradation

Identifier: PWY-6090
Pathway class: Chlorobenzene Degradation
Expected taxonomic range: Bacteria
